Ortholog: calretinin
KEGG ortholog K23908
Symbol: CALB2

[Genes in model organisms]
  Homo sapiens (human): CALB2
  Drosophila melanogaster (fruit fly): Cbp53E
  Rattus norvegicus (rat): Calb2
